CPD-12985 (cpd23677) in ModelSEED biochemistry

formula C6H6O6R, charge -1; SMILES *O[C@@H]1OC(C(=O)[O-])=C[C@H](O)[C@H]1O

Synonyms: 4-deoxy-alpha-L-threo-hex-4-enopyranoside; 4-deoxy-beta-D-gluc-4-enuronoside; an oligosaccharide with 4-deoxy-alpha-L-threo-hex-4-enuronosyl end; an oligosaccharides with 4-deoxy-alpha-D-gluc-4-enuronosyl end; an oligosaccharides with 4-deoxy-alpha-L-threo-hex-4-enopyranosyl end; an oligosaccharides with 4-deoxy-beta-D-gluc-4-enuronosyl end

MetaCyc CPD-12985

Formed in:
- (nothing) <=> CPD-12985 (rxn18942, EC 4.2.2.14)
- Xanthan <=> beta-D-Man-4,6-pyruvate + CPD-12985 (rxn45463, EC 4.2.2.12)
- H2O <=> CPD-12985 (rxn45980, EC 4.2.2.14)